DUSP7: innate immunity interactions
Curated in InnateDB. Organism: Homo sapiens.

DUSP7 interacts with ELAVL1 (physical association; DUSP7 rna). anti bait coimmunoprecipitation, epithelial cell, cervical cancer cell line, PMID 19322201